EC 1.4.1.14, glutamate synthase (NADH) (SABIO-RK enzyme)
Other names: L-glutamate:NAD+ oxidoreductase (transaminating); glutamate (reduced nicotinamide adenine dinucleotide) synthase; NADH: GOGAT; L-glutamate synthase (NADH); L-glutamate synthetase; NADH-glutamate synthase; NADH-dependent glutamate synthase; glutamate synthase (NADH)
Class: Oxidoreductases > Acting on the CH-NH(2) group of donors > With NAD(+) or NADP(+) as acceptor

Reactions measured:
- NAD+ + 2 L-Glutamate <-> NADH + H+ + L-Glutamine + 2-Oxoglutarate